Organism: Homo sapiens
Source: miRTarBase
Content: experimentally tested microRNA to target interactions; genes are those of the organism named

Weak evidence from CLASH, PMID 23622248 (1):
TMF1

Weak evidence from HITS-CLIP, PMID 19536157 (7):
- AKR7A2 (aldo-keto reductase family 7 member A2)
- POLQ (DNA polymerase theta)
- PRKX (protein kinase cAMP-dependent X-linked catalytic subunit)
- PTGS1 (prostaglandin-endoperoxide synthase 1)
- SIGLEC8 (sialic acid binding Ig like lectin 8)
- ZNF177 (zinc finger protein 177)
- ZNF638 (zinc finger protein 638)

Weak evidence from HITS-CLIP, PMID 23313552 (7):
- ARPP19 (cAMP regulated phosphoprotein 19)
- CPS1 (carbamoyl-phosphate synthase 1)
- FPR1 (formyl peptide receptor 1)
- NCKAP1 (NCK associated protein 1)
- NUP98 (nucleoporin 98 and 96 precursor)
- ORMDL2 (ORMDL sphingolipid biosynthesis regulator 2)
- SLC2A1 (solute carrier family 2 member 1)

Weak evidence from HITS-CLIP, PMID 23706177 (1):
- CEP57L1 (centrosomal protein 57 like 1)

Weak evidence from HITS-CLIP, PMID 23824327 (50):
GALNT6, PIGS, RILPL1, PACS1, NT5C2, ZFAND4, ZNF677, NCKIPSD, PLCE1, GTF2H5, ZNF716, AP1S3, GP2, MRE11, FAM153B, RDH13, ZNF106, TLCD2, ACTR2, CEP76, DSTYK, TOP3A, IMP4, KCNMB1, PCCB,
C2orf15, SIAH3, TRAPPC3L, RNF216, SNAP29, PEX26, RPL7L1, METTL21A, COMMD2, LPAR2, PCNX2, FEM1A, MACC1, KDSR, LZIC, TRAPPC2, HMGB1, RNF157, ZDHHC15, MRPL17, LRRC58, TMEM198, PIGO, FAM241A, GRWD1

Weak evidence from HITS-CLIP, PMID 24906430 (7):
- DARS2 (aspartyl-tRNA synthetase 2, mitochondrial)
- ZKSCAN1 (zinc finger with KRAB and SCAN domains 1)
- STPG1 (sperm tail PG-rich repeat containing 1)
- TMOD3 (tropomodulin 3)
- RRP36 (ribosomal RNA processing 36)
- RNF149 (ring finger protein 149)
- BICD2 (BICD cargo adaptor 2)

Weak evidence from HITS-CLIP, PMID 27418678 (1):
CYP4V2

Weak evidence from PAR-CLIP, PMID 20371350 (8):
BTN2A2 CENPP DNAJC10 FEN1 LSM4 RPL18A SLC16A1 SLC35G1

Weak evidence from PAR-CLIP, PMID 21572407 (20):
- ABRACL (ABRA C-terminal like)
- ANAPC16 (anaphase promoting complex subunit 16)
- ANKRD33B (ankyrin repeat domain 33B)
- BACH1 (BTB domain and CNC homolog 1)
- CHIC1 (cysteine rich hydrophobic domain 1)
- COLEC10 (collectin subfamily member 10)
- DNAJA2 (DnaJ heat shock protein family (Hsp40) member A2)
- ENPP4 (ectonucleotide pyrophosphatase/phosphodiesterase 4)
- GATA6 (GATA binding protein 6)
- H2AZ1 (H2A.Z variant histone 1)
- KLF13 (KLF transcription factor 13)
- PCTP (phosphatidylcholine transfer protein)
- PIP5K1A (phosphatidylinositol-4-phosphate 5-kinase type 1 alpha)
- RNF41 (ring finger protein 41)
- SLC67A2 (solute carrier family 67 member 2)
- STK11IP (serine/threonine kinase 11 interacting protein)
- STOX2 (storkhead box 2)
- TGFBR2 (transforming growth factor beta receptor 2)
- TMEM101 (transmembrane protein 101)
- YARS1 (tyrosyl-tRNA synthetase 1)

Weak evidence from PAR-CLIP, PMID 22012620 (6):
- B3GALT5 (beta-1,3-galactosyltransferase 5)
- CMSS1 (cms1 ribosomal small subunit homolog)
- LEFTY1 (left-right determination factor 1)
- LGSN (lengsin, lens protein with glutamine synthetase domain)
- NUP37 (nucleoporin 37)
- PLEKHG5 (pleckstrin homology and RhoGEF domain containing G5)

Weak evidence from PAR-CLIP, PMID 22100165 (3):
- ASTN1 (astrotactin 1)
- P2RX7 (purinergic receptor P2X 7)
- TP53INP1 (tumor protein p53 inducible nuclear protein 1)

Weak evidence from PAR-CLIP, PMID 23446348 (6):
BRIX1, POLR1D, TLCD5, TRIM72, ZNF264, ZSWIM6

Weak evidence from PAR-CLIP, PMID 23592263 (23):
ACTB, BBC3, CES2, DCAF7, EHD1, GTF2F1, H3-3B, H3-5, HOXD3, LCLAT1, LYPLA2, MAPK1, MICAL2, MIER1, NACC1, POLR1F, PPIA, REST, SGPL1, SLC26A2, SLFN12L, ZBTB7A, ZNF426

Weak evidence from PAR-CLIP, PMID 24398324 (5):
- CTBP1 (C-terminal binding protein 1)
- NCOA3 (nuclear receptor coactivator 3)
- POFUT4 (protein O-fucosyltransferase 4)
- SCARB2 (scavenger receptor class B member 2)
- ZNF385A (zinc finger protein 385A)

Weak evidence from PAR-CLIP, PMID 26701625 (10):
COL1A1, CLDN4, ID3, CAPN15, ZNF609, COPZ1, ELFN2, CDC25B, POLE3, TULP3

Weak evidence from PAR-CLIP, PMID 27292025 (17):
BAIAP2L1 TMEM154 SPPL2A SKP1 METTL2B LMAN2L IRAK2 CENPI GTF3C6 ADSL ZNF556 RFC2 FAM227A MYBL2 IKZF3 TMEM184B ZNF141

microRNA: hsa-miR-4324
